# ADIPONECTIN
Organism: Homo sapiens
Source: CellChatDB complex, pathway

Members (3):
1. ADIPOQ, ADIPOR1, ADIPOR2